MNXR204289: reaction in the MetaNetX namespace

Reaction: UDP (MNXM1102128) + Lactoneotetraosylceramide (MNXM1563974) = UDP-alpha-D-galactose (MNXM1104754) + N-acetyl-beta-D-glucosaminyl-(1->3)-beta-D-galactosyl-(1->4)-beta-D-glucosylceramide (MNXM1563886)
Not balanced or not checked.
Compounds:
- UDP (MNXM1102128; chebi:58223), C9H11N2O12P2, charge -3, SMILES O=C1C=CN([C@@H]2O[C@H](COP(=O)([O-])OP(=O)([O-])[O-])[C@@H](O)[C@H]2O)C(=O)N1
- Lactoneotetraosylceramide (MNXM1563974; vmhM:gal14acglcgalgluside_hs), C45H79N2O23*, charge 0, SMILES [*]C(=O)N[C@@H](CO[C@@H]1O[C@H](CO)[C@@H](O[C@@H]2O[C@H](CO)[C@H](O)[C@H](O[C@@H]3O[C@H](CO)[C@@H](O[C@@H]4O[C@H](CO)[C@H](O)[C@H](O)[C@H]4O)[C@H](O)[C@H]3NC(C)=O)[C@H]2O)[C@H](O)[C@H]1O)[C@H](O)/C=C/CCCCCCCCCCCCC
- UDP-alpha-D-galactose (MNXM1104754; chebi:66914), C15H22N2O17P2, charge -2, SMILES O=C1C=CN([C@@H]2O[C@H](COP(=O)([O-])OP(=O)([O-])O[C@H]3O[C@H](CO)[C@H](O)[C@H](O)[C@H]3O)[C@@H](O)[C@H]2O)C(=O)N1
- N-acetyl-beta-D-glucosaminyl-(1->3)-beta-D-galactosyl-(1->4)-beta-D-glucosylceramide (MNXM1563886; vmhM:acglcgalgluside_hs), C39H69N2O18*, charge 0, SMILES [*]C(=O)N[C@@H](CO[C@@H]1O[C@H](CO)[C@@H](O[C@@H]2O[C@H](CO)[C@H](O)[C@H](O[C@@H]3O[C@H](CO)[C@@H](O)[C@H](O)[C@H]3NC(C)=O)[C@H]2O)[C@H](O)[C@H]1O)[C@H](O)/C=C/CCCCCCCCCCCCC

The same reaction in each source database:
- VMH B3GNT310g: UDP-D-galactose(2-) + N-acetyl-beta-D-glucosaminyl-(1->3)-beta-D-galactosyl-(1->4)-beta-D-glucosylceramide => h + UDP + Lactoneotetraosylceramide
